cldn15lb (ZFIN:ZDB-GENE-040718-145)
Organism: Danio rerio
Type: Gene Ontology causal activity model

Annotated activities:
- cldn15lb acts causally upstream of or within intrahepatic bile duct development [mutant phenotype: PMID 22020048]
Other statements:
- cldn15lb (located in bicellular tight junction) [direct assay: PMID 22020048]